complex N-linked glycan biosynthesis (vertebrates)

Organisms with evidence: Homo sapiens, Arabidopsis thaliana
Source: MetaCyc
The source copy stores no step order; order and directions below are inferred from shared metabolites.

Identifier: PWY-7426
Pathway class: Protein Glycosylation
Expected taxonomic range: Vertebrata

Reaction steps:
1. UDP-N-acetyl-α-D-glucosamine + Man5GlcNAc2-[protein] (isomer 5A1,2) => H+ + Man5GlcNAc3-[protein] + UDP (EC 2.4.1.101; 2.4.1.101-RXN)
   enzyme: α-1,3-mannosyl-glycoprotein 2-β-N-acetylglucosaminyltransferase [Homo sapiens], encoded by MGAT1 (P26572); cofactors: Mn2+; located in Golgi apparatus, Golgi membrane
   enzyme: α-1,3-mannosyl-glycoprotein 2-β-N-acetylglucosaminyltransferase [Arabidopsis thaliana], encoded by GNTI (At4g38240)
2. Man5GlcNAc3-[protein] + 2 H2O => Man3GlcNAc3-[protein] + 2 α-D-mannopyranose (EC 3.2.1.114; 3.2.1.114-RXN)
   enzyme: mannosyl-oligosaccharide 1,3-1,6-α-mannosidase [Homo sapiens], encoded by MAN2A1 (Q16706); cofactors: Zn2+; inhibited by swainsonine, 1-deoxymannojirimycin; located in membrane, Golgi apparatus
   enzyme: mannosyl-oligosaccharide 1,3-1,6-α-mannosidase [Arabidopsis thaliana], encoded by GMII (At5g14950); cofactors: Zn2+; inhibited by swainsonine, Cu2+; located in Golgi apparatus
   enzyme: mannosyl-oligosaccharide 1,3-1,6-α-mannosidase [Homo sapiens], encoded by MAN2A2 (P49641)
3. UDP-N-acetyl-α-D-glucosamine + Man3GlcNAc3-[protein] => Man3GlcNAc4-[protein] + UDP + H+ (EC 2.4.1.143; 2.4.1.143-RXN)
   enzyme: α-1,6-mannosyl-glycoprotein 2-β-N-acetylglucosaminyltransferase [Homo sapiens], encoded by MGAT2 (Q10469); located in membrane, Golgi apparatus
   enzyme: α-1,6-mannosyl-glycoprotein 2-β-N-acetylglucosaminyltransferase [Arabidopsis thaliana], encoded by GNT2 (At2g05320)
4. UDP-N-acetyl-α-D-glucosamine + Man3GlcNAc4-[protein] => a {β-D-GlcNAc-(1→2)-[β-D-GlcNAc-(1→4)]-α-D-Man-(1→3)-[β-D-GlcNAc-(1→2)-α-D-Man-(1→6)]-β-D-Man-(1→4)-β-D-GlcNAc-(1→4)-β-D-GlcNAc}-N-Asn-[protein] + UDP + H+ (EC 2.4.1.145; 2.4.1.145-RXN)
   enzyme: α-1,3-mannosyl-glycoprotein 4-β-N-acetylglucosaminyltransferase [Homo sapiens], encoded by MGAT4A (Q9UM21); cofactors: Mn2+; located in membrane
   enzyme: α-1,3-mannosyl-glycoprotein 4-β-N-acetylglucosaminyltransferase [Homo sapiens], encoded by MGAT4C (Q9UBM8)
   enzyme: α-1,3-mannosyl-glycoprotein 4-β-N-acetylglucosaminyltransferase [Homo sapiens], encoded by MGAT4B (UNQ906/PRO1927); located in membrane
5. UDP-N-acetyl-α-D-glucosamine + a {β-D-GlcNAc-(1→2)-[β-D-GlcNAc-(1→4)]-α-D-Man-(1→3)-[β-D-GlcNAc-(1→2)-α-D-Man-(1→6)]-β-D-Man-(1→4)-β-D-GlcNAc-(1→4)-β-D-GlcNAc}-N-Asn-[protein] => a {β-D-GlcNAc-(1→2)-[β-D-GlcNAc-(1→4)]-α-D-Man-(1→3)-[β-D-GlcNAc-(1→2)-[β-D-GlcNAc-(1→6)]-α-D-Man-(1→6)]-β-D-Man-(1→4)-β-D-GlcNAc-(1→4)-β-D-GlcNAc}-N-Asn-[protein] + H+ + UDP (EC 2.4.1.155; 2.4.1.155-RXN)
   enzyme: α-1,6-mannosyl-glycoprotein 6-β-N-acetylglucosaminyltransferase [Homo sapiens], encoded by MGAT5B (Q3V5L5); cofactors: Mn2+
   enzyme: α-1,6-mannosyl-glycoprotein 6-β-N-acetylglucosaminyltransferase [Homo sapiens], encoded by MGAT5 (Q09328); cofactors: Mg2+; located in Golgi membrane
6. 4 UDP-α-D-galactose + a {β-D-GlcNAc-(1→2)-[β-D-GlcNAc-(1→4)]-α-D-Man-(1→3)-[β-D-GlcNAc-(1→2)-[β-D-GlcNAc-(1→6)]-α-D-Man-(1→6)]-β-D-Man-(1→4)-β-D-GlcNAc-(1→4)-β-D-GlcNAc}-N-Asn-[protein] => a {β-D-Gal-(1→4)-β-D-GlcNAc-(1→2)-[β-D-Gal-(1→4)-β-D-GlcNAc-(1→4)]-α-D-Man-(1→3)-[β-D-Gal-(1→4)-β-D-GlcNAc-(1→2)-[β-D-Gal-(1→4)-β-D-GlcNAc-(1→6)]-α-D-Man-(1→6)]-β-D-Man-(1→4)-β-D-GlcNAc-(1→4)-β-D-GlcNAc}-N-Asn-[protein] + 4 UDP + 4 H+ (EC 2.4.1.38; RXN-19001)
   enzyme: β-N-acetylglucosaminylglycopeptide β-1,4-galactosyltransferase [Homo sapiens], encoded by B4GALT1 (P15291); located in membrane, Golgi apparatus
7. CMP-N-acetyl-β-neuraminate + a {β-D-Gal-(1→4)-β-D-GlcNAc-(1→2)-[β-D-Gal-(1→4)-β-D-GlcNAc-(1→4)]-α-D-Man-(1→3)-[β-D-Gal-(1→4)-β-D-GlcNAc-(1→2)-[β-D-Gal-(1→4)-β-D-GlcNAc-(1→6)]-α-D-Man-(1→6)]-β-D-Man-(1→4)-β-D-GlcNAc-(1→4)-β-D-GlcNAc}-N-Asn-[protein] => a {β-D-Gal-(1→4)-β-D-GlcNAc-(1→2)-[β-D-Gal-(1→4)-β-D-GlcNAc-(1→4)]-α-D-Man-(1→3)-[α-D-Sial-(2→3)-β-D-Gal-(1→4)-β-D-GlcNAc-(1→2)-[β-D-Gal-(1→4)-β-D-GlcNAc-(1→6)]-α-D-Man-(1→6)]-β-D-Man-(1→4)-β-D-GlcNAc-(1→4)-β-D-GlcNAc}-N-Asn-[protein] + CMP + H+ (EC 2.4.3.6; RXN-19002)
   enzyme: beta-D-galactosyl-1,3-N-acetyl-D-galatosaminyl-glycoprotein alpha-2,3-N-acetylneuraminyltransferase [Homo sapiens], encoded by ST3GAL3 (Q11203); located in membrane, Golgi apparatus
8. CMP-N-acetyl-β-neuraminate + a {β-D-Gal-(1→4)-β-D-GlcNAc-(1→2)-[β-D-Gal-(1→4)-β-D-GlcNAc-(1→4)]-α-D-Man-(1→3)-[α-D-Sial-(2→3)-β-D-Gal-(1→4)-β-D-GlcNAc-(1→2)-[β-D-Gal-(1→4)-β-D-GlcNAc-(1→6)]-α-D-Man-(1→6)]-β-D-Man-(1→4)-β-D-GlcNAc-(1→4)-β-D-GlcNAc}-N-Asn-[protein] => a {α-D-Sial-(2→6)-β-D-Gal-(1→4)-β-D-GlcNAc-(1→2)-[β-D-Gal-(1→4)-β-D-GlcNAc-(1→4)]-α-D-Man-(1→3)-[α-D-Sial-(2→3)-β-D-Gal-(1→4)-β-D-GlcNAc-(1→2)-[β-D-Gal-(1→4)-β-D-GlcNAc-(1→6)]-α-D-Man-(1→6)]-β-D-Man-(1→4)-β-D-GlcNAc-(1→4)-β-D-GlcNAc}-N-Asn-[protein] + CMP + H+ (EC 2.4.3.1; RXN-19003)
   enzyme: β-galactoside α-2,6-sialyltransferase [Homo sapiens], encoded by ST6GAL1 (P15907); located in membrane, Golgi apparatus
9. UDP-N-acetyl-α-D-glucosamine + Man3GlcNAc4-[protein] => a {β-D-GlcNAc-(1→2)-α-D-Man-(1→3)-[β-D-GlcNAc-(1→2)-α-D-Man-(1→6)]-[β-D-GlcNAc-(1→4)]-β-D-Man-(1→4)-β-D-GlcNAc-(1→4)-β-D-GlcNAc}-N-Asn-[protein] + UDP + H+ (EC 2.4.1.144; 2.4.1.144-RXN)
   enzyme: β-1,4-mannosyl-glycoprotein 4-β-N-acetylglucosaminyltransferase [Homo sapiens], encoded by MGAT3 (Q09327); located in membrane, Golgi apparatus
   follows step 3
10. GDP-β-L-fucose + Man3GlcNAc4-[protein] => an N4-{β-D-GlcNAc-(1→2)-α-D-Man-(1→3)-[β-D-GlcNAc-(1→2)-α-D-Man-(1→6)]-β-D-Man-(1→4)-β-D-GlcNAc-(1→4)-[α-L-Fuc-(1→6)]-β-D-GlcNAc}-N-Asn-[protein] + GDP + H+ (EC 2.4.1.68; 2.4.1.68-RXN)
   enzyme: glycoprotein 6-α-L-fucosyltransferase [Homo sapiens], encoded by FUT8 (Q9BYC5); located in extracellular space, Golgi cisterna membrane, cytosol, Golgi apparatus
   follows step 3

Genes (17): MGAT1, GNTI, MAN2A1, GMII, MAN2A2, MGAT2, GNT2, MGAT4A, MGAT4C, MGAT4B, MGAT5B, MGAT5, B4GALT1, ST3GAL3, ST6GAL1, MGAT3, FUT8
